# wax synthase / diacylglycerol O-acyltransferase
KEGG ortholog K00635
Symbol: tgs, wax-dgat
EC: 2.3.1.75, 2.3.1.20

Reactions catalysed:
  Triacylglycerol + CoA <=> 1,2-Diacyl-sn-glycerol + Acyl-CoA (R02251)
  Long-chain acyl-CoA + Long-chain alcohol <=> CoA + Wax ester (R13459)

Pathways:
  Cutin, suberine and wax biosynthesis (map00073)
  Glycerolipid metabolism (map00561)
  Metabolic pathways (map01100)
  Biosynthesis of secondary metabolites (map01110)

Functional classification:
  Enzymes > 2. Transferases > 2.3  Acyltransferases > 2.3.1  Transferring groups other than aminoacyl groups > 2.3.1.20  diacylglycerol O-acyltransferase
  Enzymes > 2. Transferases > 2.3  Acyltransferases > 2.3.1  Transferring groups other than aminoacyl groups > 2.3.1.75  long-chain-alcohol O-fatty-acyltransferase

Genes in model organisms:
  Mycobacterium tuberculosis H37Rv: Rv0221, Rv0895, Rv1425, Rv1760, Rv2285, Rv2484c, Rv3087, tgs4, tgs1, tgs3, Rv3371, Rv3480c, tgs2, Rv3740c

Cross-references:
  GO: 0004144 0047196

References:
  Daniel J et al. Induction of a novel class of diacylglycerol acyltransferases and triacylglycerol accumulation in Mycobacterium tuberculosis as it goes into a dormancy-like state  in culture. J Bacteriol 186:5017-30 (2004) doi:10.1128/JB.186.15.5017-5030.2004
  Kalscheuer R and Steinbuchel A. A novel bifunctional wax ester synthase/acyl-CoA:diacylglycerol acyltransferase mediates wax ester and triacylglycerol biosynthesis in Acinetobacter calcoaceticus ADP1. J Biol Chem 278:8075-82 (2003) doi:10.1074/jbc.M210533200
